Naphthyl-2-hydroxymethyl-succinyl CoA (cpd09821) in ModelSEED biochemistry

formula C36H43N7O20P3S, charge -5, mass 1019.0; SMILES CC(C)(COP(=O)([O-])OP(=O)([O-])OC[C@H]1O[C@@H](n2cnc3c(N)ncnc32)[C@H](O)[C@@H]1OP(=O)([O-])[O-])C(O)C(=O)NCCC(=O)NCCSC(=O)C(CC(=O)[O-])C(O)c1ccc2ccccc2c1; InChIKey RMOYWSYICKVNGV-JRBQSZAISA-I

KEGG C14118

Formed in:
- H2O + Naphthyl-2-methylene-succinyl-CoA <=> Naphthyl-2-hydroxymethyl-succinyl CoA (rxn04715, EC 4.2.1.-)
Consumed in:
- Naphthyl-2-hydroxymethyl-succinyl CoA => 2 H+ + Naphthyl-2-oxomethyl-succinyl-CoA (rxn04716, EC 1.1.-.-)